MNXR179541: RXN-8668

Reaction: L-methionine residue (MNXM1928) + Ox-Thioredoxin (MNXM729080) + H2O (WATER) = H(+) (MNXM1) + L-methionine S-oxide residue (MNXM59487) + Thioredoxin (MNXM741334)
Mass and charge balanced.

The same reaction in each source database:
- ModelSEED rxn30966 (RXN-8668; reac_1117): H2O + Ox-Thioredoxin + Protein-L-methionine = trdrd + Protein-L-Methionine-S-Oxides
